MNXR135768: diacylglycerol kinase (n-C16:0)

Reaction: 1,2-dihexadecanoyl-sn-glycerol (MNXM3132) + ATP (MNXM3) = ADP (MNXM40333) + 1,2-dihexadecanoyl-sn-glycerol 3-phosphate (MNXM731669)
Not balanced or not checked.
Compounds:
- 1,2-dihexadecanoyl-sn-glycerol (MNXM3132; chebi:82929), C35H68O5, charge 0, SMILES CCCCCCCCCCCCCCCC(=O)OC[C@H](CO)OC(=O)CCCCCCCCCCCCCCC
- ATP (MNXM3; chebi:30616), C10H12N5O13P3, charge -4, SMILES NC1=NC=NC2=C1N=CN2[C@@H]1O[C@H](COP(=O)([O-])OP(=O)([O-])OP(=O)([O-])[O-])[C@@H](O)[C@H]1O
- ADP (MNXM40333; chebi:456216), C10H12N5O10P2, charge -3, SMILES NC1=NC=NC2=C1N=CN2[C@@H]1O[C@H](COP(=O)([O-])OP(=O)([O-])[O-])[C@@H](O)[C@H]1O
- 1,2-dihexadecanoyl-sn-glycerol 3-phosphate (MNXM731669; seedM:cpd15524)
EC numbers: 2.7.1.107 (diacylglycerol kinase (ATP))

The same reaction in each source database:
- ModelSEED rxn08297 (diacylglycerol kinase (n-C16:0); DAGK160): ATP + 1,2-Diacyl-sn-glycerol dihexadecanoyl = ADP + 1,2-dihexadecanoyl-sn-glycerol 3-phosphate
- ModelSEED rxn34879 (diacylglycerol kinase (n-C16:0); R_DAGK160h): ATP + 1,2-Diacyl-sn-glycerol dihexadecanoyl = ADP + 1,2-dihexadecanoyl-sn-glycerol 3-phosphate
